Network: HIV Vpr/Tat to TNF-JNK signaling pathway
KEGG network element N00447, Homo sapiens
Type: Pathogen

Definition:
(Vpr,Tat) -> JNK -> AP1

Steps:
Step 1: (Vpr,Tat) (vpr, tat) activates JNK (MAPK8, MAPK9, MAPK10).
Step 2: JNK activates AP1 (FOS, JUN).

Perturbants:
* K22202 (Vpr)  vpr; HIV-1 virus protein R
* K19258 (Tat)  tat; HIV-1 protein Tat

Genes:
* MAPK8; mitogen-activated protein kinase 8 (GeneID 5599)
* MAPK9; mitogen-activated protein kinase 9 (GeneID 5601)
* MAPK10; mitogen-activated protein kinase 10 (GeneID 5602)
* FOS; Fos proto-oncogene, AP-1 transcription factor subunit (GeneID 2353)
* JUN; Jun proto-oncogene, AP-1 transcription factor subunit (GeneID 3725)

Network maps:
* TNF signaling (nt06516)
* Human immunodeficiency virus 1 (HIV-1) (nt06161)

Pathways:
* Human immunodeficiency virus 1 infection (hsa05170)

Diseases:
* HIV infection (H01563)

References:
* Pasquereau S et al. Targeting TNF and TNF Receptor Pathway in HIV-1 Infection: from Immune Activation to Viral Reservoirs. Viruses 9:64 (2017) doi:10.3390/v9040064
* Herbein G and Khan KA. Is HIV infection a TNF receptor signalling-driven disease? Trends Immunol 29:61-7 (2008) doi:10.1016/j.it.2007.10.008
